a 5'-hydroxy-guanosine-3'-[28S-rRNA] (cpd48535) in ModelSEED biochemistry

formula C10H12N5O8PR, charge -1; SMILES *OP(=O)([O-])O[C@H]1[C@@H](O)[C@H](n2cnc3c(=O)[nH]c(N)nc32)O[C@@H]1CO

Synonyms: 5'-hydroxy-[28S-rRNA]; a 5'-hydroxyl terminated 28S-rRNA

MetaCyc 5prime-Hydroxy-Guanosine-3prime-28S-rRNA

Formed in:
- H2O + a [28S-rRNA] containing guanosine-adenosine pair <=> H+ + a [28S-rRNA]-3'-adenosine-3'-phosphate + a 5'-hydroxy-guanosine-3'-[28S-rRNA] (rxn58581)
- a [28S-rRNA] containing guanosine-adenosine pair <=> a [28S-rRNA]-3'-adenosine-2',3'-cyclophosphate + a 5'-hydroxy-guanosine-3'-[28S-rRNA] (rxn58587)